Organism: Homo sapiens
Source: UniProt family, family

Members (6):
BOLL, DAZ1, DAZ2, DAZ3, DAZ4, DAZL

Category: RRM DAZ